The Pitenin-mediated Chloride/Proton Transport (Pitenin) Family (TC 2.B.65)
============================================================

Transporter Classification Database family. Class 2: Electrochemical Potential-driven Transporters; subclass 2.B: Nonribosomally synthesized porters.

The Pitenin-mediated Chloride/Proton Transport (Pitenin) Family The anticancer agents, PITENINs, have an efficient transmembrane Cl- ion transport activity, and each of them strongly binds a Cl- ion. In addition to their lipophilicity, the presence of both acylthiourea and phenolic OH moieties of the compounds plays a crucial role in the transport of Cl- ions. Among the tested compounds, PIT-1 and DM-PIT-1 showed higher Cl- ion selectivity and transport efficiency. Mechanistic studies demonstrated that the potent compounds follow the H+/Cl- transport pathway. Cellular activity studies showed that disruption of Cl- ion homeostasis by PIT-1 or DM-PIT-1 preferentially promotes apoptotic cell death (Biswas et al. 2020).

PITENINs 38a and 39b show weak chloride binding with binding constants of 21.8 ± 1.7 M−1 and 23.4 ± 3.7 M−1, respectively. PITENINs interact with chloride ions via thiourea-N–H and phenolic O–H. At pH 7.0, 38a, 38b and 39b are better chloride transporters than other PITENINs. Compound 39b shows EC50 values of 0.65 and 0.031 μM at pH 7.0 and 5.5, respectively. PITENIN 38a does not show an increase in chloride transport at pH 5.5. The pH sensitivity of 39b is attributed to the pKa (6.43) of its phenolic OH (Fig. 24b). Compound 38a does not show remarkable pH dependence because the pKa of its phenolic group is 5.02.